Relations of Homo sapiens LINC00543 in Comparative Toxicogenomics Database, through Pathway Commons

LINC00543 is affected by aflatoxin B1 [PMID 30157460]; benzo[a]pyrene [PMID 32234424]; sodium arsenite [PMID 29301061].